Salb-GEM: Reactions with no subsystem (part 3 of 4)
Organism: Streptomyces albus J1074
635 reactions and 393 genes.

reaction | equation | compartment | EC | gene rule | PMID
cardiolipin synthase II (iso-C17:0) | CDP-1,2-diisoheptadecanoylglycerol + Phosphatidylglycerol (diisoheptadecanoyl, iso-C17:0) → cardiolipin (isotetraheptadecanoyl, iso-C17:0) + CMP + H+ | cytoplasm | 2.7.8.41 | XNR_5455 | -
Phosphatidylglycerol synthase (iso-C17:0) | CDP-1,2-diisoheptadecanoylglycerol + Glycerol 3-phosphate → CMP + H+ + Phosphatidylglycerophosphate (diisoheptadecanoyl, iso-C17:0) | cytoplasm | 2.7.8.5 | XNR_1110 or XNR_5326 | -
Phosphatidylinositol synthase (iso-C17:0) | CDP-1,2-diisoheptadecanoylglycerol + myo-Inositol → CMP + H+ + phosphatidylinositol (diisoheptadecanoyl, iso-C17:0) | cytoplasm | - | XNR_5326 | -
Phosphatidylserine syntase (iso-C17:0) | CDP-1,2-diisoheptadecanoylglycerol + L-Serine → CMP + H+ + phosphatidylserine (diisoheptadecanoyl, iso-C17:0) | cytoplasm | 2.7.8.8 | XNR_0462 or XNR_3542 | -
Phosphatidylserine decarboxylase (iso-C17:0) | H+ + phosphatidylserine (diisoheptadecanoyl, iso-C17:0) → CO2 + phosphatidylethanolamine (diisoheptadecanoyl, iso-C17:0) | cytoplasm | 4.1.1.65 | XNR_0461 | -
Phosphatidate phosphatase (iso-C17:0) | H2O + 1,2-diisoheptadecanoyl-sn-glycerol 3-phosphate → Phosphate + 1,2-Diacyl-sn-glycerol (diisoheptadecanoyl, iso-C17:0) | cytoplasm | 3.1.3.4 | - | -
Triacylglycerol synthase (iso-C17:0) | Isoheptadecanoyl-ACP (iso-C17:0ACP) + 1,2-Diacyl-sn-glycerol (diisoheptadecanoyl, iso-C17:0) → acyl carrier protein + Triacylglycerol (triisoheptadecanoyl, iso-C17:0) | cytoplasm | 2.3.1.20 | - | -
acyl-(acyl carrier protein):phosphate acyltransferase (iso-C17:0) | H+ + Isoheptadecanoyl-ACP (iso-C17:0ACP) + Phosphate → acyl carrier protein + Isoheptadecanoyl-phosphate (iso-C17:0) | cytoplasm | - | - | -
acylphosphatase (iso-C17:0) | H2O + Isoheptadecanoyl-phosphate (iso-C17:0) → 2 H+ + Isoheptadecanoate (iso-C17:0) + Phosphate | cytoplasm | 3.6.1.7 | XNR_1231 | -
acyl-phosphate:glycerol-3-phosphate acyltransferase (iso-C17:0) | Glycerol 3-phosphate + Isoheptadecanoyl-phosphate (iso-C17:0) → 1-isoheptadecanoyl-sn-glycerol 3-phosphate + H+ + Phosphate | cytoplasm | - | - | -
enoyl-[acyl-carrier-protein] reductase (NADPH) (iso-C17:0) | H+ + NADPH + trans-isoheptadec-2-enoyl-[acyl-carrier protein] → Isoheptadecanoyl-ACP (iso-C17:0ACP) + NADP+ | cytoplasm | 1.3.1.10 | XNR_5008 | -
1-pentadecanoyl-sn-glycerol 3-phosphate O-acyltransferase (iso-C15:0) | 1-isopentadecanoyl-sn-glycerol 3-phosphate + Isopentadecanoyl-ACP (iso-C15:0ACP) → acyl carrier protein + 1,2-diisopentadecanoyl-sn-glycerol 3-phosphate | cytoplasm | 2.3.1.51 | XNR_0090 or XNR_4758 or XNR_5063 or XNR_5281 or XNR_5575 | -
CDP-diacylglycerol synthetase (iso-C15:0) | CTP + H+ + 1,2-diisopentadecanoyl-sn-glycerol 3-phosphate → CDP-1,2-diisopentadecanoylglycerol + Diphosphate | cytoplasm | 2.7.7.41 | XNR_1196 | -
cardiolipin synthase II (iso-C15:0) | CDP-1,2-diisopentadecanoylglycerol + Phosphatidylglycerol (diisopentadecanoyl, iso-C15:0) → cardiolipin (isotetrapentadecanoyl, iso-C15:0) + CMP + H+ | cytoplasm | 2.7.8.41 | XNR_5455 | -
Phosphatidylglycerol synthase (iso-C15:0) | CDP-1,2-diisopentadecanoylglycerol + Glycerol 3-phosphate → CMP + H+ + Phosphatidylglycerophosphate (diisopentadecanoyl, iso-C15:0) | cytoplasm | 2.7.8.5 | XNR_1110 or XNR_5326 | -
Phosphatidylinositol synthase (iso-C15:0) | CDP-1,2-diisopentadecanoylglycerol + myo-Inositol → CMP + H+ + phosphatidylinositol (diisopentadecanoyl, iso-C15:0) | cytoplasm | - | XNR_5326 | -
Phosphatidylserine syntase (iso-C15:0) | CDP-1,2-diisopentadecanoylglycerol + L-Serine → CMP + H+ + phosphatidylserine (diisopentadecanoyl, iso-C15:0) | cytoplasm | 2.7.8.8 | XNR_0462 or XNR_3542 | -
Phosphatidylserine decarboxylase (iso-C15:0) | H+ + phosphatidylserine (diisopentadecanoyl, iso-C15:0) → CO2 + phosphatidylethanolamine (diisopentadecanoyl, iso-C15:0) | cytoplasm | 4.1.1.65 | XNR_0461 | -
Phosphatidate phosphatase (iso-C15:0) | H2O + 1,2-diisopentadecanoyl-sn-glycerol 3-phosphate → Phosphate + 1,2-Diacyl-sn-glycerol (diisopentadecanoyl, iso-C15:0) | cytoplasm | 3.1.3.4 | - | -
Triacylglycerol synthase (iso-C15:0) | Isopentadecanoyl-ACP (iso-C15:0ACP) + 1,2-Diacyl-sn-glycerol (diisopentadecanoyl, iso-C15:0) → acyl carrier protein + Triacylglycerol (triisopentadecanoyl, iso-C15:0) | cytoplasm | 2.3.1.20 | - | -
acyl-(acyl carrier protein):phosphate acyltransferase (iso-C15:0) | H+ + Isopentadecanoyl-ACP (iso-C15:0ACP) + Phosphate → acyl carrier protein + Isopentadecanoyl-phosphate (iso-C15:0) | cytoplasm | - | - | -
acylphosphatase (iso-C15:0) | H2O + Isopentadecanoyl-phosphate (iso-C15:0) → 2 H+ + Isopentadecanoate (iso-C15:0) + Phosphate | cytoplasm | 3.6.1.7 | XNR_1231 | -
acyl-phosphate:glycerol-3-phosphate acyltransferase (iso-C15:0) | Glycerol 3-phosphate + Isopentadecanoyl-phosphate (iso-C15:0) → 1-isopentadecanoyl-sn-glycerol 3-phosphate + H+ + Phosphate | cytoplasm | - | - | -
enoyl-[acyl-carrier-protein] reductase (NADPH) (iso-C15:0) | H+ + NADPH + trans-isopentadec-2-enoyl-[acyl-carrier protein] → Isopentadecanoyl-ACP (iso-C15:0ACP) + NADP+ | cytoplasm | 1.3.1.10 | XNR_5008 | -
enoyl-[acyl-carrier-protein] reductase (NADPH) (iso-C13:0) | H+ + NADPH + trans-isotridec-2-enoyl-[acyl-carrier protein] → Isotridecanoyl-ACP (iso-C13:0ACP) + NADP+ | cytoplasm | 1.3.1.10 | XNR_5008 | -
enoyl-[acyl-carrier-protein] reductase (NADPH) (iso-C11:0) | H+ + NADPH + trans-isoundec-2-enoyl-[acyl-carrier protein] → Isoundecanoyl-ACP (iso-C11:0ACP) + NADP+ | cytoplasm | 1.3.1.10 | XNR_5008 | -
enoyl-[acyl-carrier-protein] reductase (NADPH) (iso-C9:0) | H+ + NADPH + trans-isonon-2-enoyl-[acyl-carrier protein] → Isononanoyl-ACP (iso-C9:0ACP) + NADP+ | cytoplasm | 1.3.1.10 | XNR_5008 | -
enoyl-[acyl-carrier-protein] reductase (NADPH) (iso-C7:0) | H+ + NADPH + trans-isohep-2-enoyl-[acyl-carrier protein] → Isoheptanoyl-ACP (iso-C7:0ACP) + NADP+ | cytoplasm | 1.3.1.10 | XNR_5008 | -
4,5-DOPA dioxygenase extradiol;4,5-DOPA-dioxygenase | L-dopa + O2 → 4,5-seco-dopa + H+ | cytoplasm | 1.13.11.29 | XNR_2144 | -
cis-4-Hydroxy-D-proline:oxygen oxidoreductase (deaminating) | cis-4-hydroxy-D-proline + O2 → 1-pyrroline-4-hydroxy-2-carboxylate + Hydrogen peroxide | cytoplasm | 1.4.3.3 | XNR_0297 | -
4-hydroxyphenylpyruvate:5-amino-6-(D-ribitylamino)uracil 4-hydroxybenzyltransferase | 3-(4-Hydroxyphenyl)pyruvate + 4-(1-D-Ribitylamino)-5-aminouracil + 2 S-Adenosyl-L-methionine + H2O ⇌ 2 5'-Deoxyadenosine + 7,8-Didemethyl-8-hydroxy-5-deazariboflavin + 2 H+ + 2 L-Methionine + Ammonium + Oxalate | cytoplasm | 2.5.1.77 | XNR_2222 | -
4-hydroxybutyrate:CoA ligase (ADP-forming) | ATP + CoA + 4-hydroxybutanoate → 4-hydroxybutanoyl-CoA + ADP + Phosphate | cytoplasm | - | XNR_1022 | -
4-nitrophenol 2-monooxygenase | 4-nitrophenol + 2 H+ + NADH + O2 → 4-nitrocatechol + H2O + NAD+ | cytoplasm | 1.14.13.29 | XNR_2414 | -
4-sulfobenzaldehyde dehydrogenase | 4-sulfobenzaldehyde + H2O + NAD+ ⇌ 4-sulfobenzoate + 2 H+ + NADH | cytoplasm | 1.2.1.62 | XNR_5809 | -
5-oxopent-3-ene-1,2,5-tricarboxylate carboxy-lyase | (3E,5R)-5-carboxy-2-oxohept-3-enedioate + H+ → (2Z,4Z)-2-hydroxyhepta-2,4-dienedioate + CO2 | cytoplasm | - | XNR_1266 | -
2-oxohept-3-enedioate isomerase | (2Z,4Z)-2-hydroxyhepta-2,4-dienedioate ⇌ (4Z)-2-oxohept-4-enedioate | cytoplasm | - | XNR_1266 | -
Acylamide aminohydrolase | benzamide + H2O ⇌ benzoate + Ammonium | cytoplasm | 3.5.1.4 | XNR_0864 or XNR_5487 | -
alpha-amylase | 1,4-alpha-D-glucan → Maltohexaose | extracellular | - | XNR_4650 | -
Maltodextrin glucosidase (maltohexaose) | H2O + Maltohexaose → D-Glucose + Maltopentaose | extracellular | - | XNR_4649 | -
Maltodextrin glucosidase (maltopentaose) | H2O + Maltopentaose → D-Glucose + Maltotetraose | extracellular | - | XNR_4649 | -
Maltodextrin glucosidase (maltotetraose) | H2O + Maltotetraose → D-Glucose + Maltotriose | extracellular | - | XNR_4649 | -
acetoin dehydrogenase | ACETOIN + CoA + NAD+ → Acetaldehyde + Acetyl-CoA + H+ + NADH | cytoplasm | 2.3.1.190 | XNR_0677 or XNR_4702 | -
acetylcitrulline deacetylase | H2O + N-acetyl-L-citrulline → Acetate + L-Citrulline | cytoplasm | 3.5.1.16 | XNR_0442 or XNR_5151 | -
acyl-CoA dehydrogenase (Isobutiryl-CoA) | FAD + Isobutyryl-CoA → 2-Methylprop-2-enoyl-CoA + FADH2 | cytoplasm | 1.3.99.12 | XNR_0222 or XNR_1951 or XNR_4209 or XNR_5417 | -
actVI oxidoreductase | (S)-DNPA + H+ + NADPH ⇌ 6-Deoxydihydrokalafungin + NADP+ | cytoplasm | - | XNR_1850 or XNR_2302 or XNR_3973 or XNR_4193 | -
catalase | Ethanol + Hydrogen peroxide → Acetaldehyde + 2 H2O | cytoplasm | 1.11.1.6 | XNR_0640 or XNR_1593 or XNR_1945 or XNR_4128 or XNR_4489 | -
amidase;acrylamide amidase | acrylamide + H2O → acrylate + Ammonium | cytoplasm | 3.5.1.4 | XNR_0864 or XNR_5487 | -
acetyl-CoA synthetase | ATP + Propionate (n-C3:0) → Diphosphate + Propinol adenylate | cytoplasm | 6.2.1.1 | XNR_0644 or XNR_2720 or XNR_4596 | -
acetyl-CoA synthetase | CoA + Propinol adenylate → AMP + Propanoyl-CoA | cytoplasm | 6.2.1.1 | XNR_0644 or XNR_2720 or XNR_4596 | -
acylphosphatase (C17:0) | H2O + heptadecanoyl-phosphate (n-C17:0) → 2 H+ + heptadecanoate (n-C17:0) + Phosphate | cytoplasm | 3.6.1.7 | XNR_1231 | -
acylphosphatase (iso-C18:0) | H2O + Isooctadecanoyl-phosphate (n-C18:0) → 2 H+ + Isooctadecanoate (n-C18:0) + Phosphate | cytoplasm | 3.6.1.7 | XNR_1231 | -
L-aspartate oxidase | L-Aspartate + FAD → FADH2 + Iminoaspartate | cytoplasm | 1.4.3.16 | XNR_3474 | -
cholate 7alpha-hydroxy dehydrogenase;7-alpha-hydroxysteroid dehydrogenase | Cholate c + NAD+ → 3alpha,12alpha-dihydroxy-7-oxo-5beta-cholan-24-oate + H+ + NADH | cytoplasm | 1.1.1.159 | XNR_2050 | -
carnitine monooxygenase (NADH) | L-carnitine + H+ + NADH + O2 → (3R)-3-Hydroxy-4-oxobutanoate + H2O + NAD+ + trimethylamine | cytoplasm | - | XNR_0355 or XNR_4654 | -
trimethylamine monooxygenase | NADPH + O2 + trimethylamine → H2O + NADP+ + trimethylamineN-oxide | cytoplasm | 1.14.13.148 | XNR_0874 | -
carnitine monooxygenase (NADPH) | L-carnitine + H+ + NADPH + O2 → (3R)-3-Hydroxy-4-oxobutanoate + H2O + NADP+ + trimethylamine | cytoplasm | - | XNR_0355 or XNR_4654 | -
Carnitine:NAD+ 3-oxidoreductase | Carnitine + NAD+ ⇌ 3-Dehydrocarnitine + H+ + NADH | cytoplasm | 1.1.1.108 | XNR_0008 or XNR_5931 | -
crotonyl-CoA carboxylase/reductase | Crotonoyl-CoA + CO2 + NADPH ⇌ (2S)-ethylmalonyl-CoA + NADP+ | cytoplasm | 1.3.1.85 | XNR_0456 | -
ethylmalonyl-CoA epimerase | (2S)-ethylmalonyl-CoA ⇌ (2R)-ethylmalonyl-CoA | cytoplasm | 5.1.99.1 | XNR_1439 | -
(2R)-ethylmalonyl-CoA CoA-carbonylmutase | (2R)-ethylmalonyl-CoA ⇌ (2S)-methylsuccinyl-CoA | cytoplasm | 5.4.99.63 | XNR_0457 | -
(2S)-methylsuccinyl-CoA dehydrogenase | ETF-Oxidized + H+ + (2S)-methylsuccinyl-CoA → 2-methylfumaryl-CoA + ETF-Reduced | cytoplasm | 1.3.8.12 | XNR_0460 | -
butyryl-CoA dehydrogenase;butanoyl-CoA dehydrogenase | ETF-Reduced + Crotonoyl-CoA → Butanoyl-CoA + ETF-Oxidized + H+ | cytoplasm | 1.3.8.1 | XNR_0153 or XNR_0222 or XNR_0578 or XNR_1951 or XNR_4209 or XNR_4571 or XNR_5417 | -
benzylsuccinyl-CoA dehydrogenase | (R)-benzylsuccinyl-CoA + ETF-Oxidized + H+ → ETF-Reduced + (E)-2-benzylidenesuccinyl-CoA | cytoplasm | 1.3.8.3 | XNR_5133 | -
cyclohex-1-ene-1-carbonyl-CoA dehydrogenase | cyclohex-1-ene-1-carbonyl-CoA + ETF-Oxidized + H+ ⇌ ETF-Reduced + cyclohex-1,5-diene-1-carbonyl-CoA | cytoplasm | 1.3.8.10 | XNR_1951 or XNR_4209 or XNR_5417 | -
phenylitaconyl-CoA hydratase | H2O + (E)-2-benzylidenesuccinyl-CoA → 2-carboxymethyl-3-hydroxyphenylpropanoyl-CoA | cytoplasm | 4.2.1.17 | XNR_4027 | -
3-oxoacyl-[acyl-carrier-protein] reductase (n-C4:0) | Acetoacetyl-ACP (specific to CDA) + H+ + NADPH ⇌ (3R)-3-Hydroxybutanoyl-[acyl-carrier protein] + NADP+ | cytoplasm | 1.1.1.100 | XNR_0589 or XNR_3581 or XNR_4461 or XNR_4989 or XNR_5007 or XNR_5492 or XNR_5493 or XNR_5881 | -
enoyl-[acyl-carrier-protein] reductase (NADH) (n-C4:0) | But-2-enoyl-[acyl-carrier protein] + H+ + NADH → Butyryl-ACP (n-C4:0ACP) + NAD+ | cytoplasm | 1.3.1.9 | XNR_5008 | -
3-oxoacyl-[acyl-carrier-protein] synthase (n-C6:0) | Butyryl-ACP (n-C4:0ACP) + H+ + Malonyl-[acyl-carrier protein] (specific to CDA) → 3-Oxohexanoyl-[acyl-carrier protein] + acyl carrier protein (specific to CDA) + CO2 | cytoplasm | 2.3.1.179 | XNR_4509 | -
3-oxoacyl-[acyl-carrier-protein] reductase (n-C6:0) | 3-Oxohexanoyl-[acyl-carrier protein] + H+ + NADPH ⇌ (R)-3-Hydroxyhexanoyl-[acyl-carrier protein] + NADP+ | cytoplasm | 1.1.1.100 | XNR_0589 or XNR_3581 or XNR_4461 or XNR_4989 or XNR_5007 or XNR_5492 or XNR_5493 or XNR_5881 | -
acyl-carrier-protein phosphodiesterase (calcium-dependent antibiotics) | acyl carrier protein (specific to CDA) + H2O → apoprotein [acyl carrier protein] (CDA) + H+ + Pantetheine 4'-phosphate | cytoplasm | 3.1.4.14 | XNR_3044 | -
acyl-carrier protein synthase (calcium-dependent antibiotics) | apoprotein [acyl carrier protein] (CDA) + CoA → acyl carrier protein (specific to CDA) + H+ + Adenosine 3',5'-bisphosphate | cytoplasm | 2.7.8.7 | XNR_5716 | -
enoyl-[acyl-carrier-protein] reductase (NADPH) (n-C4:0) | But-2-enoyl-[acyl-carrier protein] + H+ + NADPH → Butyryl-ACP (n-C4:0ACP) + NADP+ | cytoplasm | 1.3.1.10 | XNR_5008 | -
enoyl-[acyl-carrier-protein] reductase (NADH) (n-C6:0) | H+ + NADH + trans-Hex-2-enoyl-[acyl-carrier protein] → Hexanoyl-ACP (n-C6:0ACP) + NAD+ | cytoplasm | 1.3.1.9 | XNR_5008 | -
enoyl-[acyl-carrier-protein] reductase (NADPH) (n-C6:0) | H+ + NADPH + trans-Hex-2-enoyl-[acyl-carrier protein] → Hexanoyl-ACP (n-C6:0ACP) + NADP+ | cytoplasm | 1.3.1.10 | XNR_5008 | -
cholest-4-en-3-one,NADH:oxygen oxidoreductase (26-hydroxylating) | cholest-4-en-3-one + H+ + NADH + O2 → (25S)-26-hydroxycholest-4-en-3-one + H2O + NAD+ | cytoplasm | - | XNR_0559 | -
chorismate dehydratase | chorismate → 3-[(1-carboxyvinyl)oxy]benzoate + H2O | cytoplasm | 4.2.1.151 | XNR_3585 | -
aminodeoxyfutalosine synthase | 3-[(1-carboxyvinyl)oxy]benzoate + S-Adenosyl-L-methionine + H2O → 6-amino-6-deoxyfutalosine + H+ + Bicarbonate + L-Methionine | cytoplasm | 2.5.1.120 | XNR_3569 | -
6-aminodeoxyfutalosine deaminase | 6-amino-6-deoxyfutalosine + H2O + H+ → futalosine + Ammonium | cytoplasm | 3.5.4.40 | XNR_1181 or XNR_3702 | -
cinnamate dioxygenase | trans-cinnamate + H+ + NADH + O2 → NAD+ + (2E)-3-(5,6-dihydroxycyclohexa-1,3-dien-1-yl)prop-2-enoate | cytoplasm | 1.14.12.19 | XNR_0761 or XNR_4478 or XNR_4772 or XNR_4939 | -
(R)-2-Methylmalate hydro-lyase (2-methylmaleate-forming) | (R)-2-Methylmalate ⇌ 2-Methylmaleate + H2O | cytoplasm | 4.2.1.35 | XNR_1255 and XNR_1254 | -
chloroacetate dehalogenase | chloroacetate + H2O → Chloride + Glycolate + H+ | cytoplasm | 3.8.1.3 | XNR_3267 | -
cardiolipin synthase II (n-C12:0) | CDP-1,2-didodecanoylglycerol + Phosphatidylglycerol (didodecanoyl, n-C12:0) → cardiolipin (tetradodecanoyl, n-C12:0) + CMP + H+ | cytoplasm | 2.7.8.41 | XNR_5455 | -
cardiolipin synthase II (n-C14:0) | CDP-1,2-ditetradecanoylglycerol + Phosphatidylglycerol (ditetradecanoyl, n-C14:0) → cardiolipin (tetratetradecanoyl, n-C14:0) + CMP + H+ | cytoplasm | 2.7.8.41 | XNR_5455 | -
cardiolipin synthase II (n-C14:1) | CDP-1,2-ditetradec-7-enoylglycerol + Phosphatidylglycerol (ditetradec-7-enoyl, n-C14:1) → cardiolipin (tetratetradec-7-enoyl, n-C14:1) + CMP + H+ | cytoplasm | 2.7.8.41 | XNR_5455 | -
cardiolipin synthase II (n-C16:0) | CDP-1,2-dihexadecanoylglycerol + Phosphatidylglycerol (dihexadecanoyl, n-C16:0) → cardiolipin (tetrahexadecanoyl, n-C16:0) + CMP + H+ | cytoplasm | 2.7.8.41 | XNR_5455 | -
cardiolipin synthase II (n-C16:1) | CDP-1,2-dihexadec-9-enoylglycerol + Phosphatidylglycerol (dihexadec-9-enoyl, n-C16:1) → cardiolipin (tetrahexadec-9-enoyl, n-C16:1) + CMP + H+ | cytoplasm | 2.7.8.41 | XNR_5455 | -
cardiolipin synthase II (n-C18:0) | CDP-1,2-dioctadecanoylglycerol + Phosphatidylglycerol (dioctadecanoyl, n-C18:0) → cardiolipin (tetraoctadecanoyl, n-C18:0) + CMP + H+ | cytoplasm | 2.7.8.41 | XNR_5455 | -
cardiolipin synthase II (n-C18:1) | CDP-1,2-dioctadec-11-enoylglycerol + Phosphatidylglycerol (dioctadec-11-enoyl, n-C18:1) → cardiolipin (tetraoctadec-11-enoyl, n-C18:1) + CMP + H+ | cytoplasm | 2.7.8.41 | XNR_5455 | -
4-carboxymuconolactone decarboxylase | 4-Carboxymuconolactone + H+ → 5-Oxo-4,5-dihydrofuran-2-acetate + CO2 | cytoplasm | 4.1.1.44 | XNR_0508 | -
creatinine deaminase | creatinine + H2O + H+ → N-methylhydantoin + Ammonium | cytoplasm | 3.5.4.21 | XNR_3694 | -
CTP:N-glycoloylneuraminate cytidylyltransferase | N-glycolylneuraminate + CTP ⇌ CMP-N-glycoloyl-beta-neuraminate + Diphosphate | cytoplasm | 2.7.7.43 | XNR_3961 | -
cumic aldehyde dehydrogenase | H2O + NAD+ + p-cumicaldehyde → 2 H+ + NADH + p-cumate | cytoplasm | 1.2.1.29 | XNR_0363 or XNR_1178 or XNR_1185 or XNR_3881 or XNR_4007 or XNR_5220 | -
S-1-(4-hydroxyphenyl)-ethanol dehydrogenase;cyclohexanol dehydrogenase | S-1-(4-hydroxyphenyl)-ethanol + NAD+ → H+ + 4-hydroxyacetophenone + NADH | cytoplasm | - | XNR_0906 or XNR_3240 | -
4-hydroxyacetophenone monooxygenase | Hydrogen-donor + 4-hydroxyacetophenone + O2 → 4-hydroxyphenylacetate + Hydrogen-acceptor + H2O | cytoplasm | 1.14.13.84 | XNR_2110 | -
3-oxocholest-4-en-26-oyl-CoA dehydrogenase | (25S)-3-oxocholest-4-en-26-oyl-CoA + Hydrogen-acceptor → 3-oxocholest-4,24-dien-26-oyl-CoA + Hydrogen-donor | cytoplasm | - | XNR_5819 | -
adenosyl hopane synthase | S-Adenosyl-L-methionine + Hydrogen-donor + Diploptene → Hydrogen-acceptor + adenosylhopane + H+ + L-Methionine | cytoplasm | - | XNR_0265 | -
3-oxochol-4-en-24-oyl-CoA dehydrogenase | 3-oxochol-4-en-24-oyl-CoA + Hydrogen-acceptor → 3-oxochol-4,22-dien-24-oyl-CoA + Hydrogen-donor | cytoplasm | - | XNR_5818 | -
cadaverine hydroxylase | 1,5-Diaminopentane + Hydrogen-donor + O2 → Hydrogen-acceptor + H2O + H+ + N-hydroxycadaverine | cytoplasm | - | XNR_4189 or XNR_4865 | -
all-trans phytofluene desaturase | Hydrogen-acceptor + all-transphytofluene → Hydrogen-donor + all-trans-zeta-carotene | cytoplasm | - | XNR_5684 | -
dTDP-(2R,6S)-6-hydroxy-2-methyl-3-oxo-3,6-dihydro-2H-pyran-4-olate 3-ketoreductase (dTDP-4-dehydro-2,6-dideoxy-alpha-D-allose-forming) | Hydrogen-donor + dTDP-2,6-dideoxy-D-glycero-hex-2-enos-4-ulose + 2 H+ → Hydrogen-acceptor + dTDP-4-dehydro-2,6-dideoxy-alpha-D-allose | cytoplasm | - | XNR_0575 or XNR_2309 | -
phytoene desaturase;all-trans-phytoene desaturase;15-cis-phytoene desaturase | 15-cis-phytoene + Hydrogen-acceptor → all-transphytofluene + Hydrogen-donor | cytoplasm | - | XNR_5684 | -
diapolycopene oxygenase | all-trans-4,4'-diapolycopene + 4 Hydrogen-donor + 4 O2 → 4,4'-diapolycopenedial + 4 Hydrogen-acceptor + 6 H2O | cytoplasm | 1.14.99.44 | XNR_4777 | -
L-sorbosone dehydrogenase | Hydrogen-acceptor + L-sorbosone1,4-lactone → L-ascorbate + Hydrogen-donor + H+ | cytoplasm | - | XNR_1325 | -
Pseudoreaction converting nadh to donor | NADH ⇌ Hydrogen-donor | cytoplasm | - | - | -
Pseudoreaction converting nadph to donor | NADPH ⇌ Hydrogen-donor | cytoplasm | - | - | -
zeta-carotene desaturase;all-trans-zeta-carotene desaturase | Hydrogen-acceptor + all-trans-zeta-carotene → Hydrogen-donor + all-transneurosporene | cytoplasm | - | XNR_4777 or XNR_5684 | -
Pseudoreaction converting nad to acceptor | NAD+ ⇌ Hydrogen-acceptor | cytoplasm | - | - | -
Pseudoreaction converting nadp to acceptor | NADP+ ⇌ Hydrogen-acceptor | cytoplasm | - | - | -
dTDP-4-oxo-2,6-dideoxy-D-allose 5-epimerase | dTDP-4-dehydro-2,6-dideoxy-alpha-D-allose ⇌ dTDP-4-dehydro-2,6-dideoxy-L-mannose | cytoplasm | - | XNR_0573 | -
hydroxycadaverine acyl transferase;hydroxycadaverine succinyl-transferase | N-hydroxycadaverine + Succinyl-CoA → CoA + N-hydroxy-N-succinylcadaverine | cytoplasm | - | XNR_4188 | -
desferrioxamine G1 synthetase | ATP + 3 N-hydroxy-N-succinylcadaverine → AMP + desferrioxamineG1 + H2O + H+ + Diphosphate | cytoplasm | - | XNR_4187 | -
desferrioxamine cyclase | ATP + desferrioxamineG1 → AMP + Ferrioxamine E (unloaded) + H+ + Diphosphate | cytoplasm | - | XNR_4187 | -
cyclohexanol dehydrogenase | cyclohexanol + NAD+ → cyclohexanone + H+ + NADH | cytoplasm | 1.1.1.245 | XNR_0906 or XNR_1001 | -
cyclohexanone monooxygenase | cyclohexanone + H+ + NADPH + O2 → epsilon-caprolactone + H2O + NADP+ | cytoplasm | 1.14.13.22 | XNR_1954 or XNR_2110 | -
cystathionine beta-lyase;L-cystathione beta-lyase;cystathionine-beta-lyase | L-Cystathionine → 2-aminoprop-2-enoate + H+ + L-Homocysteine | cytoplasm | - | XNR_3196 | -
D-Arginine:oxygen oxidoreductase (deaminating) | D-arginine + H2O + O2 ⇌ 5-guanidino-2-oxopentanoate + Hydrogen peroxide + Ammonium | cytoplasm | 1.4.3.3 | XNR_0297 | -
diacetylchitobiose hydrolase | N,N'-diacetylchitobiose + H2O → 2 N-Acetyl-D-glucosamine | cytoplasm | 3.2.1.52 | XNR_1570 or XNR_1837 or XNR_3938 or XNR_4229 | -
glycerol teichoic acid synthesis (no sub, n=25) | N-Acetyl-D-glucosamine + UDP-N-acetyl-D-mannosamine + 25 CDPglycerol → 25 CMP + 26 H+ + UDP + glycerol teichoic acid (n=25), unlinked, unsubstituted | cytoplasm | - | - | -
Cell wall pseudoreaction | 0.003536 glycerol teichoic acid (n=25), unlinked, glucose substituted + 0.02984 two linked disacharide tetrapeptide murein units (uncrosslinked, middle of chain) + 0.030136 two disacharide linked murein units, tetrapeptide corsslinked tetrapeptide (A2pm->D-ala) (middle of chain) + 0.083227 UDP-N-acetyl-D-glucosamine + 0.16645 UDPgalactose + 0.003536 glycerol teichoic acid (n=25), unlinked, unsubstituted + 0.003536 glycerol teichoic acid (n=25), unlinked, D-ala substituted → 0.24968 H+ + 0.24968 UDP + cell wall pseudometabolite | cytoplasm | - | - | -
glycerol techoic acid synthesis (D-ala, n=25) | N-Acetyl-D-glucosamine + 25 D-Alanine + 25 ATP + UDP-N-acetyl-D-mannosamine + 25 CDPglycerol → 25 AMP + 25 CMP + 26 H+ + 25 Diphosphate + UDP + glycerol teichoic acid (n=25), unlinked, D-ala substituted | cytoplasm | - | - | -
glycerol teichoic acid synthesis (n=25, glucose sub) | N-Acetyl-D-glucosamine + UDP-N-acetyl-D-mannosamine + 25 UDPglucose + 25 CDPglycerol → 25 CMP + glycerol teichoic acid (n=25), unlinked, glucose substituted + 51 H+ + 26 UDP | cytoplasm | - | - | -
2,5-dichloro-2,5-cyclohexadiene-1,4-diol dehydrogenase | 2,5-dichloro-2,5-cyclohexadiene-1,4-diol + NAD+ ⇌ 2,5-dichloro-p-quinol + H+ + NADH | cytoplasm | - | XNR_5139 | -
(-)-dehydrodiconiferyl aldehyde dehydrogenase | (-)-dehydrodiconiferylaldehyde + H2O + NAD+ → (-)-dehydrodiconiferylacid + 2 H+ + NADH | cytoplasm | - | XNR_3881 | -
(S)-dihydroorotate:quinone oxidoreductase | (S)-Dihydroorotate + Quinone → Hydroquinone + Orotate | cytoplasm | 1.3.5.2 | XNR_5369 | -
dihydrothymine hydrolase;dihydrothymine amidohydrolase;dihydrothyminidase | 5,6-dihydrothymine + H2O ⇌ (R)-3-ureido-isobutanoate + H+ | cytoplasm | 3.5.2.2 | XNR_0487 | -
3-amino-isobutyrate synthase;beta-ureidopropionase;3-ureido-isobutyrate amidohydrolase | (R)-3-ureido-isobutanoate + H2O + 2 H+ → (R)-3-amino-2-methylpropanoate + CO2 + Ammonium | cytoplasm | 3.5.1.6 | XNR_0488 | -
(2E,6E)-farnesyl-diphosphate diphosphate-lyase [(E)-beta-farnesene-forming] | Farnesyl diphosphate → beta-Farnesene + Diphosphate | cytoplasm | 4.2.3.47 | XNR_1579 | -
2,5-dioxopentanoate:NADP+ 5-oxidoreductase | 2,5-Dioxopentanoate + H2O + NADP+ → 2-Oxoglutarate + 2 H+ + NADPH | cytoplasm | 1.2.1.3 | XNR_1166 or XNR_1178 or XNR_3418 or XNR_3881 or XNR_4007 or XNR_5220 | -
dimethylaniline monooxygenase | H+ + NADPH + N,N-dimethylaniline + O2 → N,N-dimethylaniline-N-oxide + H2O + NADP+ | cytoplasm | 1.14.13.8 | XNR_0874 | -
D-Ornithine:oxygen oxidoreductase (deaminating) | H2O + O2 + D-ornithine ⇌ 5-amino-2-oxopentanoate + Hydrogen peroxide + Ammonium | cytoplasm | 1.4.3.3 | XNR_0297 | -
dolichyl-phosphate mannose synthase;dolichol phosphate mannose synthase | DOLICHOLP + GDP-D-mannose → Dolichyl phosphate D-mannose + GDP | cytoplasm | 2.4.1.83 | XNR_5421 | -
D-Proline:oxygen oxidoreductase | O2 + D-proline → Hydrogen peroxide + 1-pyrroline-2-carboxylate | cytoplasm | 1.4.3.3 | XNR_0297 | -
decaprenylphospho-beta-D-ribofuranose 2-dehydrogenase | FAD + H+ + trans,octacis-decaprenylphospho-beta-D-ribofuranose → trans,octacis-decaprenylphospho-beta-D-erythro-pentofuranosid-2-ulose + FADH2 | cytoplasm | 1.1.98.3 | XNR_3918 | -
decaprenyl-phosphoryl-2-keto-beta-D-erythro-pentofuranose reductase;decaprenylphospho-beta-D-erythro-pentofuranosid-2-ulose 2-reductase | trans,octacis-decaprenylphospho-beta-D-erythro-pentofuranosid-2-ulose + H+ + NADH → trans,octacis-decaprenylphospho-beta-D-arabinofuranose + NAD+ | cytoplasm | 1.1.1.333 | XNR_3917 | -
D-ribulose-phosphate aldolase | D-ribulose1-phosphate ⇌ Dihydroxyacetone phosphate + Glycolaldehyde | cytoplasm | - | XNR_4976 | -
beta-D-fructose-1,6-bisphosphate D-glyceraldehyde-3-phosphate-lyase (glycerone-phosphate-forming) | beta-D-Fructose 1,6-bisphosphate ⇌ Dihydroxyacetone phosphate + Glyceraldehyde 3-phosphate | cytoplasm | 4.1.2.13 | XNR_2411 or XNR_3195 | -
Pyridoxal 5-phosphate synthase | Dihydroxyacetone phosphate + L-Glutamine + D-Ribulose 5-phosphate → L-Glutamate + 3 H2O + H+ + Phosphate + Pyridoxal 5'-phosphate | cytoplasm | - | XNR_5331 and XNR_5330 | -
sedoheptulose-7-phosphate:D-glyceraldehyde-3-phosphate glyceronetransferase | Glyceraldehyde 3-phosphate + Sedoheptulose 7-phosphate ⇌ D-Erythrose 4-phosphate + beta-D-Fructose 6-phosphate | cytoplasm | 2.2.1.2 | XNR_4928 | -
UDP-glucose 4-epimerase | dTDPglucose ⇌ dTDP-galactose + H+ | cytoplasm | 5.1.3.2 | XNR_1878 or XNR_2077 or XNR_2446 or XNR_3523 | -
phosphoketolase | Phosphate + D-Xylulose 5-phosphate → Acetyl phosphate + Glyceraldehyde 3-phosphate + H2O | cytoplasm | 4.1.2.9 | XNR_0831 | -
enoyl-[acyl-carrier-protein] reductase (NADH) (n-C17:0) | H+ + NADH + trans-heptadec-2-enoyl-[acyl-carrier protein] → Heptadecanoyl-ACP (n-C17:0ACP) + NAD+ | cytoplasm | 1.3.1.9 | XNR_5008 | -
1-heptadecanoyl-sn-glycerol 3-phosphate O-acyltransferase (n-C17:0) | 1-heptadecanoyl-sn-glycerol 3-phosphate + Heptadecanoyl-ACP (n-C17:0ACP) → acyl carrier protein + 1,2-diheptadecanoyl-sn-glycerol 3-phosphate | cytoplasm | 2.3.1.51 | XNR_0090 or XNR_4758 or XNR_5063 or XNR_5281 or XNR_5575 | -
CDP-diacylglycerol synthetase (n-C17:0) | CTP + H+ + 1,2-diheptadecanoyl-sn-glycerol 3-phosphate → CDP-1,2-diheptadecanoylglycerol + Diphosphate | cytoplasm | 2.7.7.41 | XNR_1196 | -
cardiolipin synthase II (n-C17:0) | CDP-1,2-diheptadecanoylglycerol + Phosphatidylglycerol (diheptadecanoyl, n-C17:0) → cardiolipin (tetraheptadecanoyl, n-C17:0) + CMP + H+ | cytoplasm | 2.7.8.41 | XNR_5455 | -
Phosphatidylglycerol synthase (n-C17:0) | CDP-1,2-diheptadecanoylglycerol + Glycerol 3-phosphate → CMP + H+ + Phosphatidylglycerophosphate (diheptadecanoyl, n-C17:0) | cytoplasm | 2.7.8.5 | XNR_1110 or XNR_5326 | -
Phosphatidylinositol synthase (n-C17:0) | CDP-1,2-diheptadecanoylglycerol + myo-Inositol → CMP + H+ + phosphatidylinositol (diheptadecanoyl, n-C17:0) | cytoplasm | - | XNR_5326 | -
Phosphatidylserine syntase (n-C17:0) | CDP-1,2-diheptadecanoylglycerol + L-Serine → CMP + H+ + phosphatidylserine (diheptadecanoyl, n-C17:0) | cytoplasm | 2.7.8.8 | XNR_0462 or XNR_3542 | -
Phosphatidylserine decarboxylase (n-C17:0) | H+ + phosphatidylserine (diheptadecanoyl, n-C17:0) → CO2 + phosphatidylethanolamine (diheptadecanoyl, n-C17:0) | cytoplasm | 4.1.1.65 | XNR_0461 | -
enoyl-[acyl-carrier-protein] reductase (NADPH) (n-C17:0) | H+ + NADPH + trans-heptadec-2-enoyl-[acyl-carrier protein] → Heptadecanoyl-ACP (n-C17:0ACP) + NADP+ | cytoplasm | 1.3.1.10 | XNR_5008 | -
enoyl-[acyl-carrier-protein] reductase (NADH) (iso-C18:0) | H+ + NADH + trans-isooctadec-2-enoyl-[acyl-carrier protein] → Isooctadecanoyl-ACP (iso-C18:0ACP) + NAD+ | cytoplasm | 1.3.1.9 | XNR_5008 | -
1-octadecanoyl-sn-glycerol 3-phosphate O-acyltransferase (iso-C18:0) | 1-isooctadecanoyl-sn-glycerol 3-phosphate + Isooctadecanoyl-ACP (iso-C18:0ACP) → acyl carrier protein + 1,2-diisooctadecanoyl-sn-glycerol 3-phosphate | cytoplasm | 2.3.1.51 | XNR_0090 or XNR_4758 or XNR_5063 or XNR_5281 or XNR_5575 | -
CDP-diacylglycerol synthetase (iso-C18:0) | CTP + H+ + 1,2-diisooctadecanoyl-sn-glycerol 3-phosphate → CDP-1,2-diisooctadecanoylglycerol + Diphosphate | cytoplasm | 2.7.7.41 | XNR_1196 | -
cardiolipin synthase II (iso-C18:0) | CDP-1,2-diisooctadecanoylglycerol + Phosphatidylglycerol (diisooctadecanoyl, iso-C18:0) → cardiolipin (isotetraoctadecanoyl, iso-C18:0) + CMP + H+ | cytoplasm | 2.7.8.41 | XNR_5455 | -
Phosphatidylglycerol synthase (iso-C18:0) | CDP-1,2-diisooctadecanoylglycerol + Glycerol 3-phosphate → CMP + H+ + Phosphatidylglycerophosphate (diisooctadecanoyl, iso-C18:0) | cytoplasm | 2.7.8.5 | XNR_1110 or XNR_5326 | -
Phosphatidylinositol synthase (iso-C18:0) | CDP-1,2-diisooctadecanoylglycerol + myo-Inositol → CMP + H+ + phosphatidylinositol (diisooctadecanoyl, iso-C18:0) | cytoplasm | - | XNR_5326 | -
Phosphatidylserine syntase (iso-C18:0) | CDP-1,2-diisooctadecanoylglycerol + L-Serine → CMP + H+ + phosphatidylserine (diisooctadecanoyl, iso-C18:0) | cytoplasm | 2.7.8.8 | XNR_0462 or XNR_3542 | -
Phosphatidylserine decarboxylase (iso-C18:0) | H+ + phosphatidylserine (diisooctadecanoyl, iso-C18:0) → CO2 + phosphatidylethanolamine (diisooctadecanoyl, iso-C18:0) | cytoplasm | 4.1.1.65 | XNR_0461 | -
enoyl-[acyl-carrier-protein] reductase (NADPH) (iso-C18:0) | H+ + NADPH + trans-isooctadec-2-enoyl-[acyl-carrier protein] → Isooctadecanoyl-ACP (iso-C18:0ACP) + NADP+ | cytoplasm | 1.3.1.10 | XNR_5008 | -
Ectoine hydroxylase | L-ectoine + H+ + NADH + O2 → 5-hydroxyectoine + H2O + NAD+ | cytoplasm | - | XNR_4959 | -
L-ectoine synthase | L-ectoine + H2O + H+ → N4-acetyl-L-2.4-diaminobutanoate | cytoplasm | 4.2.1.108 | XNR_4960 | -
enzyme N6-(dihydrolipoyl)lysine:NAD+ oxidoreductase | Enzyme N6-(dihydrolipoyl)lysine + NAD+ ⇌ Enzyme N6-(lipoyl)lysine + NADH | cytoplasm | 1.8.1.4 | XNR_0677 or XNR_4014 or XNR_4702 or XNR_5676 | -
(2E,6E)-farnesyl-diphosphate diphosphate-lyase [(+)-epi-isozizaene-forming] | Farnesyl diphosphate ⇌ (+)-epi-Isozizaene + Diphosphate | cytoplasm | 4.2.3.37 | XNR_1580 | -
(+)-epi-isozizaene,NADPH:oxygen oxidoreductase (5R-hydroxylating) | (+)-epi-Isozizaene + H+ + NADPH + O2 ⇌ (5R)-Albaflavenol + H2O + NADP+ | cytoplasm | 1.14.13.106 | XNR_1579 | -
(5R)-albaflavenol,NADPH:oxygen 5-oxidoreductase | (5R)-Albaflavenol + H+ + NADPH + O2 ⇌ Albaflavenone + 2 H2O + NADP+ | cytoplasm | 1.14.13.106 | XNR_1579 | -
(5S)-albaflavenol,NADPH:oxygen 5-oxidoreductase | (5S)-Albaflavenol + H+ + NADPH + O2 ⇌ Albaflavenone + 2 H2O + NADP+ | cytoplasm | 1.14.13.106 | XNR_1579 | -
(+)-epi-isozizaene,NADPH:oxygen oxidoreductase (5S-hydroxylating) | (+)-epi-Isozizaene + H+ + NADPH + O2 ⇌ (5S)-Albaflavenol + H2O + NADP+ | cytoplasm | 1.14.13.106 | XNR_1579 | -
(+)-epi-isozizaene,NADPH:oxygen oxidoreductase (5-hydroxylating) | (+)-epi-Isozizaene + 2 H+ + 2 NADPH + 2 O2 → Albaflavenone + 3 H2O + 2 NADP+ | cytoplasm | 1.14.13.106 | XNR_1579 | -
fatty-acid-CoA ligase (decanoate) | ATP + CoA + Decanoate (n-C10:0) → AMP + Decanoyl-CoA (n-C10:0CoA) + Diphosphate | cytoplasm | 6.2.1.3 | XNR_0345 or XNR_0403 or XNR_0643 or XNR_0644 or XNR_2647 or XNR_2902 or XNR_3583 or XNR_4377 or XNR_4749 | -
fatty-acid-CoA ligase (dodecanoate) | ATP + CoA + Dodecanoate (n-C12:0) → AMP + Dodecanoyl-CoA (n-C12:0CoA) + Diphosphate | cytoplasm | 6.2.1.3 | XNR_0345 or XNR_0403 or XNR_0643 or XNR_0644 or XNR_2647 or XNR_2902 or XNR_3583 or XNR_4377 or XNR_4749 | -
fatty-acid-CoA ligase (hexanoate) | ATP + CoA + Hexanoate (n-C6:0) → AMP + Hexanoyl-CoA (n-C6:0CoA) + Diphosphate | cytoplasm | 6.2.1.3 | XNR_0345 or XNR_0403 or XNR_0643 or XNR_0644 or XNR_2647 or XNR_2902 or XNR_3583 or XNR_4377 or XNR_4749 | -
S-hydroxymethyl-glutathione dehydrogenase;NAD- and glutathione-dependent formaldehyde dehydrogenase;hydroxymethylglutathione dehydrogenase (NADPH) | S-(hydroxymethyl)glutathione + NADP+ → S-formylglutathione + H+ + NADPH | cytoplasm | 1.1.1.284 | XNR_5118 or XNR_5600 or XNR_5829 | -
N-Formylanthranilate amidohydrolase | H2O + N-Formylanthranilate → Anthranilate + Formate + H+ | cytoplasm | 3.5.1.9 | XNR_3202 | -
anthranilate dioxygenase (NADH) | Anthranilate + 3 H+ + NADH + O2 → CATECHOL + CO2 + NAD+ + Ammonium | cytoplasm | 1.14.12.1 | XNR_4478 or XNR_4772 | -
anthranilate dioxygenase (NADPH) | Anthranilate + 3 H+ + NADPH + O2 → CATECHOL + CO2 + NADP+ + Ammonium | cytoplasm | 1.14.12.1 | XNR_4478 or XNR_4772 | -
D-fructose-6-phosphate D-erythrose-4-phosphate-lyase (adding phosphate acetyl-phosphate-forming);fructose-6-phosphate phosphoketolase;D-fructose 6-phosphate phosphoketolase | D-Fructose 6-phosphate + Phosphate → Acetyl phosphate + D-Erythrose 4-phosphate + H2O | cytoplasm | 4.1.2.22 | XNR_0831 | -